Relations of Homo sapiens NCOR2 in PhosphoSitePlus, through Pathway Commons

NCOR2 has its phosphorylation controlled by CAMK2A [PMID 20068231, 21712546, 22888005, 25850435]; CHUK [PMID 15494311]; CSNK2A1 [PMID 11451368, 20071362, 20363803, 21983960, 22115753, 22617229 and 2 more]; SIK1 [PMID 18669648, 18707149, 19413330, 19664994, 19664995, 21712546 and 23 more].